Organism: Homo sapiens

Ligands in cell-cell communication lists:
MXRA5 (Matrix-remodeling-associated protein 5): listed by Cellinker (via LIANA), LIANA consensus, NicheNet v2
MADCAM1 (Mucosal addressin cell adhesion molecule 1): listed by Cellinker (via LIANA), NicheNet v2
NRG1 (Pro-neuregulin-1, membrane-bound isoform): listed by Cellinker (via LIANA), LIANA consensus
SIGLEC9 (Sialic acid-binding Ig-like lectin 9): listed by Cellinker (via LIANA), NicheNet v2
CD320 (CD320 antigen): listed by NicheNet v2
LGALS3BP (Galectin-3-binding protein): listed by ConnectomeDB2025; PMID 25320078
LRRC4C (Leucine-rich repeat-containing protein 4C): listed by NicheNet v2
NCR1 (Natural cytotoxicity triggering receptor 1): listed by Cellinker (via LIANA)
NRP2 (Neuropilin-2): listed by Cellinker (via LIANA)
NTRK3 (NT-3 growth factor receptor): listed by Cellinker (via LIANA)
PTPRO (Receptor-type tyrosine-protein phosphatase O): listed by Cellinker (via LIANA)
TIMD4 (T-cell immunoglobulin and mucin domain-containing protein 4): listed by NicheNet v2

Receptor: SIGLEC7
Protein name: Sialic acid-binding Ig-like lectin 7